A KEGG ortholog group

Pathways:
Virion - Orthopoxvirus (map03268)

Functional classification:
KEGG Orthology (KO) > Brite Hierarchies > Viral protein families > Viral proteins
Viral proteins > dsDNA viruses > Poxviridae

The ortholog described above: Poxviridae virion membrane protein A9
KEGG ortholog K25962
Symbol: A9L

References:
Yeh WW et al. The vaccinia virus A9L gene encodes a membrane protein required for an early step in virion morphogenesis. J Virol 74:9701-11 (2000) doi:10.1128/jvi.74.20.9701-9711.2000
